Pathway figure: Metabolic features of healthy and dysfunctional endothelial cells
Paper: Where Metabolism Meets Senescence: Focus on Endothelial Cells. Jacopo Sabbatinelli, et al. Front Physiol. 2019;10:1523. PMC6930181, F2
Possible Homo sapiens genes, matched automatically to the figure's text: G6PD, PFKFB3, GAPDH, FASN, ME2, ARG2, MDH2, GLS
Possible Mus musculus genes, matched automatically to the figure's text: Hk, Pfkfb3, Gapdh, Fasn, Me2, Arg2, Mdh2, gs, Gs, Gls

Caption: Metabolic features of healthy and dysfunctional endothelial cells. Schematic overview of the most relevant metabolic pathways in endothelial cells. Pathways, enzymes and metabolites affected by T2DM or involved in pathological angiogenesis, and the druggable targets discussed in the text, are labeled by specific icons. AGEs, advanced glycation end-products; Arg-II, arginase II; CPT1A, carnitine palmitoyltransferase 1A; eNOS, endothelial nitric oxide synthase; FAO, fatty acid oxidation; FASN, fatty acid synthase; G6PD, glucose 6-phosphate dehydrogenase; GAPDH, glyceraldehyde 3-phosphate dehydrogenase; GDH, glutamate dehydrogenase; GLS, glutaminase; GS, glutamine synthetase; HK, hexokinase; LDH, lactate dehydrogenase; MCT1, monocarboxylate transporter 1; MDH1/MDH2, malate dehydrogenase 1/2; ME2, malic enzyme 2; PFK1, phosphofructokinase 1; PFKFB3, 6-phosphofructo-2-kinase/fructose-2,6-biphosphatase 3; PKM1/PKM2, pyruvate kinase 1/2; PPP, pentose phosphate pathway; T2DM, type 2 diabetes; TCA, tricarboxylic acid; UDP-GlcNAc, uridine diphosphate N-acetylglucosamine.
